Reaction catalysed:
- shikimate + NADP(+) = 3-dehydroshikimate + NADPH + H(+)
Rhea reactions: shikimate + NADP(+) = 3-dehydroshikimate + NADPH + H(+) (RHEA:17737)
Cofactors recorded on its proteins: Zn(2+) (61)
Pathways recorded on its proteins:
- Metabolic intermediate biosynthesis; chorismate biosynthesis; chorismate from D-erythrose 4-phosphate and phosphoenolpyruvate (784)

- Methanocaldococcus jannaschii (strain ATCC 43067 / DSM 2661 / JAL-1 / JCM 10045 / NBRC 100440) (Methanococcus jannaschii): aroE (Q58484)
- Methanocella arvoryzae (strain DSM 22066 / NBRC 105507 / MRE50): aroE (Q0W4U3)
- Methanococcoides burtonii (strain DSM 6242 / NBRC 107633 / OCM 468 / ACE-M): aroE (Q12UJ9)
- Methanococcus aeolicus (strain ATCC BAA-1280 / DSM 17508 / OCM 812 / Nankai-3): aroE (A6UU64)
- Methanococcus maripaludis (strain C6 / ATCC BAA-1332): aroE (A9AB08)
- Methanococcus maripaludis (strain C7 / ATCC BAA-1331): aroE (A6VFM7)
- Methanococcus maripaludis (strain DSM 14266 / JCM 13030 / NBRC 101832 / S2 / LL): aroE (Q6LYQ2)
- Methanococcus vannielii (strain ATCC 35089 / DSM 1224 / JCM 13029 / OCM 148 / SB): aroE (A6UNU0)
- Methanopyrus kandleri (strain AV19 / DSM 6324 / JCM 9639 / NBRC 100938): aroE (Q8TZ24)
- Methanosarcina acetivorans (strain ATCC 35395 / DSM 2834 / JCM 12185 / C2A): aroE (Q8THC3)
- Methanosarcina barkeri (strain Fusaro / DSM 804): aroE (Q46DZ6)
- Methanosarcina mazei (strain ATCC BAA-159 / DSM 3647 / Goe1 / Go1 / JCM 11833 / OCM 88) (Methanosarcina frisia): aroE (Q8PXE6)
- Methanosphaera stadtmanae (strain ATCC 43021 / DSM 3091 / JCM 11832 / MCB-3): aroE (Q2NGK8)
- Methanothermobacter thermautotrophicus (strain ATCC 29096 / DSM 1053 / JCM 10044 / NBRC 100330 / Delta H) (Methanobacterium thermoautotrophicum): aroE (O26344)
- Methanothrix thermoacetophila (strain DSM 6194 / JCM 14653 / NBRC 101360 / PT) (Methanosaeta thermophila): aroE (A0B999)
- Methylibium petroleiphilum (strain ATCC BAA-1232 / LMG 22953 / PM1): aroE (A2SKR5)
- Methylobacillus flagellatus (strain ATCC 51484 / DSM 6875 / VKM B-1610 / KT): aroE (Q1GYH7)
- Methylobacterium radiotolerans (strain ATCC 27329 / DSM 1819 / JCM 2831 / NBRC 15690 / NCIMB 10815 / 0-1): aroE (B1M3B2)
- Methylocella silvestris (strain DSM 15510 / CIP 108128 / LMG 27833 / NCIMB 13906 / BL2): aroE (B8EM72)
- Methylococcus capsulatus (strain ATCC 33009 / NCIMB 11132 / Bath): aroE (Q603L1)
- Microcystis aeruginosa (strain NIES-843 / IAM M-2473): aroE (B0JPM6)
- Moorella thermoacetica (strain ATCC 39073 / JCM 9320): aroE (Q2RI72)
- Mycosarcoma maydis (Corn smut fungus) (Ustilago maydis): UMAG_03607 (Q4P8F6)
- Natronomonas pharaonis (strain ATCC 35678 / DSM 2160 / CIP 103997 / JCM 8858 / NBRC 14720 / NCIMB 2260 / Gabara) (Halobacterium pharaonis): aroE (Q3ITN9)
- Neisseria cinerea: aroE (P95337)
- Neisseria flavescens: aroE (P95340)
- Neisseria gonorrhoeae: aroE (P95361)
- Neisseria gonorrhoeae (strain ATCC 700825 / FA 1090): aroE (Q5F6F7)
- Neisseria lactamica: aroE (P95368)
- Neisseria meningitidis serogroup A / serotype 4A (strain DSM 15465 / Z2491): aroE (P56991)
- Neisseria meningitidis serogroup B (strain ATCC BAA-335 / MC58): aroE (P56992)
- Neisseria meningitidis serogroup C (strain 053442): aroE (A9M2N2)
- Neisseria meningitidis serogroup C / serotype 2a (strain ATCC 700532 / DSM 15464 / FAM18): aroE (A1KVS6)
- Neisseria mucosa: aroE (P95389)
- Neisseria pharyngis: aroE (P95400)
- Neisseria polysaccharea: aroE (P95399)
- Neurospora crassa (strain ATCC 24698 / 74-OR23-1A / CBS 708.71 / DSM 1257 / FGSC 987): aro-1 (Q8X071)
- Nitrobacter hamburgensis (strain DSM 10229 / NCIMB 13809 / X14): aroE (Q1QP91)
- Nitrobacter winogradskyi (strain ATCC 25391 / DSM 10237 / CIP 104748 / NCIMB 11846 / Nb-255): aroE (Q3SNB4)
- Nitrosococcus oceani (strain ATCC 19707 / BCRC 17464 / JCM 30415 / NCIMB 11848 / C-107): aroE (Q3J818)
- Nitrosomonas europaea (strain ATCC 19718 / CIP 103999 / KCTC 2705 / NBRC 14298): aroE (Q82U74)
- Nitrosomonas eutropha (strain DSM 101675 / C91 / Nm57): aroE (Q0AIP9)
- Nitrosopumilus maritimus (strain SCM1): aroE (A9A233)
- Nitrosospira multiformis (strain ATCC 25196 / NCIMB 11849 / C 71): aroE (Q2YBM5)
- Nostoc sp. (strain PCC 7120 / SAG 25.82 / UTEX 2576): aroE (Q8YVC1)
- Oceanobacillus iheyensis (strain DSM 14371 / CIP 107618 / JCM 11309 / KCTC 3954 / HTE831): aroE (Q8EPU9)
- Oleidesulfovibrio alaskensis (strain ATCC BAA-1058 / DSM 17464 / G20) (Desulfovibrio alaskensis): aroE (Q30VD9)
- Paracidovorax citrulli (strain AAC00-1) (Acidovorax citrulli): aroE (A1TKF1)
- Paracoccidioides brasiliensis (strain Pb03): PABG_02447 (C0S433)
- Paracoccidioides brasiliensis (strain Pb18): PADG_00875 (C1FYJ9)
- Paracoccidioides lutzii (strain ATCC MYA-826 / Pb01) (Paracoccidioides brasiliensis): PAAG_07102 (C1H8L1)
- Paracoccus denitrificans (strain Pd 1222): aroE (A1B5V3)
- Paramagnetospirillum magneticum (strain ATCC 700264 / AMB-1) (Magnetospirillum magneticum): aroE (Q2VYH4)
- Parastagonospora nodorum (strain SN15 / ATCC MYA-4574 / FGSC 10173) (Glume blotch fungus) (Phaeosphaeria nodorum): SNOG_01444 (Q0V3H0)
- Parvibaculum lavamentivorans (strain DS-1 / DSM 13023 / NCIMB 13966): aroE (A7HSJ1)
- Pasteurella multocida (strain Pm70): aroE (P57932)
- Pectobacterium atrosepticum (strain SCRI 1043 / ATCC BAA-672) (Erwinia carotovora subsp. atroseptica): aroE (Q6D006)
- Pectobacterium carotovorum subsp. carotovorum (strain PC1): aroE (C6DFR0)
- Pelagibacter ubique (strain HTCC1062): aroE (Q4FNS5)
- Pelobacter propionicus (strain DSM 2379 / NBRC 103807 / OttBd1): aroE (A1ARJ6)
- Pelodictyon phaeoclathratiforme (strain DSM 5477 / BU-1): aroE (B4SD14)
- Penicillium rubens (strain ATCC 28089 / DSM 1075 / NRRL 1951 / Wisconsin 54-1255) (Penicillium chrysogenum): aroM (B6HAA7)
- Phenylobacterium zucineum (strain HLK1): aroE (B4RBF7)
- Photobacterium profundum (strain SS9): aroE (Q6LLK1)
- Photorhabdus laumondii subsp. laumondii (strain DSM 15139 / CIP 105565 / TT01) (Photorhabdus luminescens subsp. laumondii): aroE (Q7MYI6)
- Pneumocystis carinii: arom (Q12659)
- Podospora anserina (strain S / ATCC MYA-4624 / DSM 980 / FGSC 10383) (Pleurage anserina): Pa_6_5280 (B2B223)
- Prochlorococcus marinus (strain AS9601): aroE (A2BTT7)
- Prochlorococcus marinus (strain MIT 9215): aroE (A8G7L0)
- Prochlorococcus marinus (strain MIT 9301): aroE (A3PFJ4)
- Prochlorococcus marinus (strain MIT 9312): aroE (Q317T6)
- Prochlorococcus marinus (strain MIT 9515): aroE (A2BZ92)
- Prochlorococcus marinus subsp. pastoris (strain CCMP1986 / NIES-2087 / MED4): aroE (Q7UZG2)
- Prosthecochloris aestuarii (strain DSM 271 / SK 413): aroE (B4S9K2)
- Proteus mirabilis (strain HI4320): aroE (B4F1M1)
- Pseudarthrobacter chlorophenolicus (strain ATCC 700700 / DSM 12829 / CIP 107037 / JCM 12360 / KCTC 9906 / NCIMB 13794 / A6) (Arthrobacter chlorophenolicus): aroE (B8H806)
- Pseudoalteromonas atlantica (strain T6c / ATCC BAA-1087): aroE (Q15ZX4)
- Pseudoalteromonas translucida (strain TAC 125): aroE (Q3IDI6)
- Pseudomonas aeruginosa (strain ATCC 15692 / DSM 22644 / CIP 104116 / JCM 14847 / LMG 12228 / 1C / PRS 101 / PAO1): aroE (P43904)
- Pseudomonas paraeruginosa (strain DSM 24068 / PA7) (Pseudomonas aeruginosa (strain PA7)): aroE (A6UX87)
- Psychrobacter arcticus (strain DSM 17307 / VKM B-2377 / 273-4): aroE (Q4FVE5)
- Psychrobacter cryohalolentis (strain ATCC BAA-1226 / DSM 17306 / VKM B-2378 / K5): aroE (Q1QEG9)
- Psychromonas ingrahamii (strain DSM 17664 / CCUG 51855 / 37): aroE (A1SR30)
- Pyricularia oryzae (strain 70-15 / ATCC MYA-4617 / FGSC 8958) (Rice blast fungus) (Magnaporthe oryzae): MGG_01128 (A4RD09)
- Pyrobaculum aerophilum (strain ATCC 51768 / DSM 7523 / JCM 9630 / CIP 104966 / NBRC 100827 / IM2): aroE (Q8ZW89)
- Pyrobaculum islandicum (strain DSM 4184 / JCM 9189 / GEO3): aroE (A1RVD2)
- Pyrobaculum neutrophilum (strain DSM 2338 / JCM 9278 / NBRC 100436 / V24Sta) (Thermoproteus neutrophilus): aroE (B1YD57)
- Pyrococcus abyssi (strain GE5 / Orsay): aroE (Q9V1H7)
- Pyrococcus furiosus (strain ATCC 43587 / DSM 3638 / JCM 8422 / Vc1): aroE (Q8U0A6)
- Rhizobium etli (strain ATCC 51251 / DSM 11541 / JCM 21823 / NBRC 15573 / CFN 42): aroE (Q2KE99)
- Rhizobium etli (strain CIAT 652): aroE (B3PVT4)
- Rhizobium meliloti (strain 1021) (Ensifer meliloti) (Sinorhizobium meliloti): aroE (Q92TF0)
- Rhizobium rhizogenes (strain K84 / ATCC BAA-868) (Agrobacterium radiobacter): aroE (B9JG24)
- Rhodopseudomonas palustris (strain ATCC BAA-98 / CGA009): aroE (Q6N1S9)
- Rhodopseudomonas palustris (strain BisB18): aroE (Q20YZ3)
- Rhodopseudomonas palustris (strain BisB5): aroE (Q131U9)
- Rhodopseudomonas palustris (strain HaA2): aroE (Q2J0J8)
- Rhodopseudomonas palustris (strain TIE-1): aroE (B3Q7T8)
- Rhodospirillum rubrum (strain ATCC 11170 / ATH 1.1.1 / DSM 467 / LMG 4362 / NCIMB 8255 / S1): aroE (Q2RN88)
- Roseobacter denitrificans (strain ATCC 33942 / OCh 114) (Erythrobacter sp. (strain OCh 114)) (Roseobacter denitrificans): aroE (Q16CZ0)
- Rubrobacter xylanophilus (strain DSM 9941 / JCM 11954 / NBRC 16129 / PRD-1): aroE (Q1AWA3)
- Ruegeria sp. (strain TM1040) (Silicibacter sp.): aroE (Q1GCM4)
- Ruthia magnifica subsp. Calyptogena magnifica: aroE (A1AW87)
- Saccharolobus islandicus (strain L.S.2.15 / Lassen #1) (Sulfolobus islandicus): aroE (C3MRB8)
- Saccharolobus islandicus (strain M.14.25 / Kamchatka #1) (Sulfolobus islandicus): aroE (C3MXK7)
- Saccharolobus islandicus (strain M.16.27) (Sulfolobus islandicus): aroE (C3MZF3)
- Saccharolobus islandicus (strain M.16.4 / Kamchatka #3) (Sulfolobus islandicus): aroE (C4KIN3)
- Saccharolobus islandicus (strain Y.G.57.14 / Yellowstone #1) (Sulfolobus islandicus): aroE (C3N7H5)
- Saccharolobus islandicus (strain Y.N.15.51 / Yellowstone #2) (Sulfolobus islandicus): aroE (C3NG01)
- Saccharolobus solfataricus (strain ATCC 35092 / DSM 1617 / JCM 11322 / P2) (Sulfolobus solfataricus): aroE (Q980I8)
- Saccharomyces cerevisiae (strain ATCC 204508 / S288c) (Baker's yeast): ARO1 (P08566)
- Saccharomyces cerevisiae (strain JAY291) (Baker's yeast): ARO1 (C7GIN5)
- Saccharomyces cerevisiae (strain Lalvin EC1118 / Prise de mousse) (Baker's yeast): ARO1 (C8Z543)
- Saccharomyces cerevisiae (strain RM11-1a) (Baker's yeast): ARO1 (B3LGE9)
- Saccharomyces cerevisiae (strain YJM789) (Baker's yeast): ARO1 (A6ZY89)
- Saccharophagus degradans (strain 2-40 / ATCC 43961 / DSM 17024): aroE (Q21PT9)
- Salinibacter ruber (strain DSM 13855 / M31): aroE (Q2S0A0)
- Salmonella choleraesuis (strain SC-B67): aroE (Q57J69)
- Salmonella dublin (strain CT_02021853): aroE (B5FIX4)
- Salmonella enteritidis PT4 (strain P125109): aroE (B5R1D8)
- Salmonella gallinarum (strain 287/91 / NCTC 13346): aroE (B5R7P7)
- Salmonella heidelberg (strain SL476): aroE (B4TJX2)
- Salmonella paratyphi A (strain AKU_12601): aroE (B5BGU8)
- Salmonella paratyphi A (strain ATCC 9150 / SARB42): aroE (Q5PIS9)
- Salmonella schwarzengrund (strain CVM19633): aroE (B4TXA5)
- Salmonella typhi: aroE (Q8Z1W5)
- Salmonella typhimurium (strain LT2 / SGSC1412 / ATCC 700720): aroE (Q8ZLN1)
- Scheffersomyces stipitis (strain ATCC 58785 / CBS 6054 / NBRC 10063 / NRRL Y-11545) (Yeast) (Pichia stipitis): ARO1 (A3LSZ2)
- Schizosaccharomyces japonicus (strain yFS275 / FY16936) (Fission yeast): aro1 (B6JVD0)
- Schizosaccharomyces pombe (strain 972 / ATCC 24843) (Fission yeast): aro1 (Q9P7R0)
- Sclerotinia sclerotiorum (White mold) (Whetzelinia sclerotiorum): Q5XNP0
- Sclerotinia sclerotiorum (strain ATCC 18683 / 1980 / Ss-1) (White mold) (Whetzelinia sclerotiorum): SS1G_13550 (A7F7H0)
- Serratia proteamaculans (strain 568): aroE (A8GKG0)
- Shewanella amazonensis (strain ATCC BAA-1098 / SB2B): aroE (A1S1K8)
- Shewanella baltica (strain OS155 / ATCC BAA-1091): aroE (A3CYL3)
- Shewanella baltica (strain OS185): aroE (A6WHB9)
- Shewanella baltica (strain OS195): aroE (A9KUB0)
- Shewanella baltica (strain OS223): aroE (B8E3K9)
- Shewanella denitrificans (strain OS217 / ATCC BAA-1090 / DSM 15013): aroE (Q12T95)
- Shewanella frigidimarina (strain NCIMB 400): aroE (Q08A18)
- Shewanella halifaxensis (strain HAW-EB4): aroE (B0TLD8)
- Shewanella oneidensis (strain ATCC 700550 / JCM 31522 / CIP 106686 / LMG 19005 / NCIMB 14063 / MR-1): aroE (Q8EKQ0)
- Shewanella pealeana (strain ATCC 700345 / ANG-SQ1): aroE (A8GYI2)
- Shewanella putrefaciens (strain CN-32 / ATCC BAA-453): aroE (A4Y1D5)
- Shewanella sp. (strain ANA-3): aroE (A0KR69)
- Shewanella sp. (strain MR-4): aroE (Q0HP98)
- Shewanella sp. (strain MR-7): aroE (Q0I0R4)
- Shewanella sp. (strain W3-18-1): aroE (A1RDZ0)
- Shewanella woodyi (strain ATCC 51908 / MS32): aroE (B1KD01)
- Shigella boydii serotype 18 (strain CDC 3083-94 / BS512): aroE (B2U2P9)
- Shigella boydii serotype 4 (strain Sb227): aroE (Q31VZ5)
- Shigella dysenteriae serotype 1 (strain Sd197): aroE (Q32B68)
- Shigella flexneri: aroE (Q83PZ3)
- Shigella flexneri serotype 5b (strain 8401): aroE (Q0T020)
- Shigella sonnei (strain Ss046): aroE (Q3YWX7)
- Shouchella clausii (strain KSM-K16) (Alkalihalobacillus clausii): aroE (Q5WHI2)
- Sinorhizobium fredii (strain NBRC 101917 / NGR234): aroE (C3MB73)
- Sinorhizobium medicae (strain WSM419) (Ensifer medicae): aroE (A6UEF5)
- Sodalis glossinidius (strain morsitans): aroE (Q2NQQ8)
- Sordaria macrospora (strain ATCC MYA-333 / DSM 997 / K(L3346) / K-hell): SMAC_02366 (D1ZA70)
- Sphingopyxis alaskensis (strain DSM 13593 / LMG 18877 / RB2256) (Sphingomonas alaskensis): aroE (Q1GP77)
- Staphylococcus aureus (strain COL): aroE (Q5HFG5)
- Staphylococcus aureus (strain JH1): aroE (A6U268)
- Staphylococcus aureus (strain JH9): aroE (A5ITC3)
- Staphylococcus aureus (strain MRSA252): aroE (Q6GGA5)
- Staphylococcus aureus (strain MSSA476): aroE (Q6G8X2)
- Staphylococcus aureus (strain MW2): aroE (Q8NWA1)
- Staphylococcus aureus (strain Mu3 / ATCC 700698): aroE (A7X302)
- Staphylococcus aureus (strain Mu50 / ATCC 700699): aroE (P63593)
- Staphylococcus aureus (strain N315): aroE (P63594)
- Staphylococcus aureus (strain NCTC 8325 / PS 47): aroE (Q2FXY1)
- Staphylococcus aureus (strain Newman): aroE (A6QHD8)
- Staphylococcus aureus (strain USA300 / TCH1516): aroE (A8Z4D5)
- Staphylococcus aureus (strain USA300): aroE (Q2FGC8)
- Staphylococcus aureus (strain bovine RF122 / ET3-1): aroE (Q2YT32)
- Staphylococcus carnosus (strain TM300): aroE (B9DNI9)
- Staphylococcus epidermidis (strain ATCC 12228 / FDA PCI 1200): aroE (Q8CP09)
- Staphylococcus epidermidis (strain ATCC 35984 / DSM 28319 / BCRC 17069 / CCUG 31568 / BM 3577 / RP62A): aroE (Q5HNV1)
- Staphylococcus haemolyticus (strain JCSC1435): aroE (Q4L6U7)
- Staphylococcus saprophyticus subsp. saprophyticus (strain ATCC 15305 / DSM 20229 / NCIMB 8711 / NCTC 7292 / S-41): aroE (Q49Y37)
- Stenotrophomonas maltophilia (strain K279a): aroE (B2FMH7)
- Stenotrophomonas maltophilia (strain R551-3): aroE (B4SMU6)
- Streptococcus equi subsp. zooepidemicus (strain H70): aroE (C0MHD5)
- Streptococcus equi subsp. zooepidemicus (strain MGCS10565): aroE (B4U4B1)
- Streptococcus gordonii (strain Challis / ATCC 35105 / BCRC 15272 / CH1 / DL1 / V288): aroE (A8AXZ5)
- Streptococcus mutans serotype c (strain ATCC 700610 / UA159): aroE (Q8DUW3)
- Streptococcus pneumoniae (strain 70585): aroE (C1C7X7)
- Streptococcus pneumoniae (strain ATCC 700669 / Spain 23F-1): aroE (B8ZKM5)
- Streptococcus pneumoniae (strain ATCC BAA-255 / R6): aroE (P63596)
- Streptococcus pneumoniae (strain CGSP14): aroE (B2IQJ4)
- Streptococcus pneumoniae (strain Hungary19A-6): aroE (B1ICH7)
- Streptococcus pneumoniae (strain JJA): aroE (C1CEW5)
- Streptococcus pneumoniae (strain P1031): aroE (C1CL85)
- Streptococcus pneumoniae (strain Taiwan19F-14): aroE (C1CQX9)
- Streptococcus pneumoniae serotype 19F (strain G54): aroE (B5E5N4)
- Streptococcus pneumoniae serotype 2 (strain D39 / NCTC 7466): aroE (Q04JX1)
- Streptococcus pneumoniae serotype 4 (strain ATCC BAA-334 / TIGR4): aroE (P63595)
- Streptococcus pyogenes serotype M1: aroE (P63597)
- Streptococcus pyogenes serotype M12 (strain MGAS2096): aroE (Q1JAN3)
- Streptococcus pyogenes serotype M12 (strain MGAS9429): aroE (Q1JKT5)
- Streptococcus pyogenes serotype M18 (strain MGAS8232): aroE (Q8P031)
- Streptococcus pyogenes serotype M2 (strain MGAS10270): aroE (Q1JFS6)
- Streptococcus pyogenes serotype M28 (strain MGAS6180): aroE (Q48S56)
- Streptococcus pyogenes serotype M3 (strain ATCC BAA-595 / MGAS315): aroE (P0CZ76)
- Streptococcus pyogenes serotype M3 (strain SSI-1): aroE (P0CZ77)
- Streptococcus pyogenes serotype M4 (strain MGAS10750): aroE (Q1J5M4)
- Streptococcus pyogenes serotype M49 (strain NZ131): aroE (B5XMF0)
- Streptococcus pyogenes serotype M6 (strain ATCC BAA-946 / MGAS10394): aroE (Q5XAV7)
- Streptococcus sanguinis (strain SK36): aroE (A3CNV8)
- Streptococcus suis (strain 05ZYH33): aroE (A4VVS8)
- Streptococcus suis (strain 98HAH33): aroE (A4W235)
- Streptococcus thermophilus (strain ATCC BAA-491 / LMD-9): aroE (Q03LH5)
- Streptococcus uberis (strain ATCC BAA-854 / 0140J): aroE (B9DV19)
- Streptomyces avermitilis (strain ATCC 31267 / DSM 46492 / JCM 5070 / NBRC 14893 / NCIMB 12804 / NRRL 8165 / MA-4680): aroE (Q82M83)
- Stutzerimonas stutzeri (strain A1501) (Pseudomonas stutzeri): aroE (A4VFI4)
- Sulfolobus acidocaldarius (strain ATCC 33909 / DSM 639 / JCM 8929 / NBRC 15157 / NCIMB 11770): aroE (Q4JC75)
- Sulfurisphaera tokodaii (strain DSM 16993 / JCM 10545 / NBRC 100140 / 7) (Sulfolobus tokodaii): aroE (Q96Y95)
- Symbiobacterium thermophilum (strain DSM 24528 / JCM 14929 / IAM 14863 / T): aroE (Q67N06)
- Synechococcus sp. (strain JA-2-3B'a(2-13)) (Cyanobacteria bacterium Yellowstone B-Prime): aroE (Q2JMQ3)
- Synechococcus sp. (strain JA-3-3Ab) (Cyanobacteria bacterium Yellowstone A-Prime): aroE (Q2JRC6)
- Synechocystis sp. (strain ATCC 27184 / PCC 6803 / Kazusa): aroE (P74591)
- Syntrophobacter fumaroxidans (strain DSM 10017 / MPOB): aroE (A0LLU7)
- Syntrophomonas wolfei subsp. wolfei (strain DSM 2245B / Goettingen): aroE (Q0AZJ6)
- Talaromyces marneffei (strain ATCC 18224 / CBS 334.59 / QM 7333) (Penicillium marneffei): aroM-1 (B6QWH9), aroM-2 (B6QCA7)
- Talaromyces stipitatus (strain ATCC 10500 / CBS 375.48 / QM 6759 / NRRL 1006) (Penicillium stipitatum): aroM (B8M0U4)
- Thanatephorus cucumeris (Black scurf of potato) (Rhizoctonia solani): Q8J294
- Thermococcus kodakarensis (strain ATCC BAA-918 / JCM 12380 / KOD1) (Pyrococcus kodakaraensis (strain KOD1)): aroE (Q5JFT1)
- Thermodesulfovibrio yellowstonii (strain ATCC 51303 / DSM 11347 / YP87): aroE (B5YJ55)
- Thermoplasma acidophilum (strain ATCC 25905 / DSM 1728 / JCM 9062 / NBRC 15155 / AMRC-C165): aroE (Q9HLE4)
- Thermoplasma volcanium (strain ATCC 51530 / DSM 4299 / JCM 9571 / NBRC 15438 / GSS1): aroE (Q978S5)
- Thermosynechococcus vestitus (strain NIES-2133 / IAM M-273 / BP-1): aroE (Q8DLA6)
- Thermotoga maritima (strain ATCC 43589 / DSM 3109 / JCM 10099 / NBRC 100826 / MSB8): aroE (Q9WYI1)
- Thermotoga neapolitana (strain ATCC 49049 / DSM 4359 / NBRC 107923 / NS-E): aroE (B9KBV5)
- Thermotoga petrophila (strain ATCC BAA-488 / DSM 13995 / JCM 10881 / RKU-1): aroE (A5IK72)
- Thermotoga sp. (strain RQ2): aroE (B1L9E4)
- Thermus thermophilus (strain ATCC 27634 / DSM 579 / HB8): aroE (Q5SJF8)
- Thermus thermophilus (strain ATCC BAA-163 / DSM 7039 / HB27): aroE (Q72JT0)
- Thioalkalivibrio sulfidiphilus (strain HL-EbGR7): aroE (B8GTG2)
- Thiobacillus denitrificans (strain ATCC 25259 / T1): aroE (Q3SFZ9)
- Tolumonas auensis (strain DSM 9187 / NBRC 110442 / TA 4): aroE (C4L7Z1)
- Trichormus variabilis (strain ATCC 29413 / PCC 7937) (Anabaena variabilis): aroE (Q3M8H2)
- Uncinocarpus reesii (strain UAMH 1704) (Gymnoascus siglerae): UREG_07217 (C4JYG6)
- Verminephrobacter eiseniae (strain EF01-2): aroE (A1WJY8)
- Verticillium alfalfae (strain VaMs.102 / ATCC MYA-4576 / FGSC 10136) (Verticillium wilt of alfalfa) (Verticillium albo-atrum): VDBG_03429 (C9SE96)
- Vesicomyosocius okutanii subsp. Calyptogena okutanii (strain HA): aroE (A5CWY3)
- Vibrio atlanticus (strain LGP32) (Vibrio splendidus (strain Mel32)): aroE (B7VMW2)
- Vibrio campbellii (strain ATCC BAA-1116): aroE (A7N127)
- Vibrio cholerae serotype O1 (strain ATCC 39315 / El Tor Inaba N16961): aroE (Q9KVT3)
- Vibrio cholerae serotype O1 (strain ATCC 39541 / Classical Ogawa 395 / O395): aroE (A5F4C3)
- Vibrio cholerae serotype O1 (strain M66-2): aroE (C3LPC9)
- Vibrio parahaemolyticus serotype O3:K6 (strain RIMD 2210633): aroE (Q87KE4)
- Vibrio vulnificus (strain CMCP6): aroE (Q8DDD4)
- Vibrio vulnificus (strain YJ016): aroE (Q7MGL5)
- Xanthomonas campestris pv. campestris (strain 8004): aroE (Q4UPE3)
- Xanthomonas campestris pv. campestris (strain ATCC 33913 / DSM 3586 / NCPPB 528 / LMG 568 / P 25): aroE (Q8P3W6)
- Xanthomonas campestris pv. campestris (strain B100): aroE (B0RXX4)
- Xanthomonas citri pv. citri (strain 306): aroE (Q8PFE9)
- Xanthomonas euvesicatoria pv. vesicatoria (strain 85-10) (Xanthomonas campestris pv. vesicatoria): aroE (Q3BN06)
- Xanthomonas oryzae pv. oryzae (strain MAFF 311018): aroE (Q2P8K0)
- Xylella fastidiosa (strain 9a5c): aroE (Q9PFN3)
- Xylella fastidiosa (strain M12): aroE (B0U410)
- Xylella fastidiosa (strain M23): aroE (B2I7C8)
- Xylella fastidiosa (strain Temecula1 / ATCC 700964): aroE (Q87BC5)
- Yarrowia lipolytica (strain CLIB 122 / E 150) (Yeast) (Candida lipolytica): ARO1 (Q6C1X5)
- Yersinia enterocolitica serotype O:8 / biotype 1B (strain NCTC 13174 / 8081): aroE (A1JRY4)
- Yersinia pestis: aroE (Q8ZJ74)
- Yersinia pestis (strain Pestoides F): aroE (A4TH28)
- Yersinia pestis bv. Antiqua (strain Angola): aroE (A9R934)
- Yersinia pestis bv. Antiqua (strain Antiqua): aroE (Q1C2Y4)
- Yersinia pestis bv. Antiqua (strain Nepal516): aroE (Q1CCY1)
- Yersinia pseudotuberculosis serotype I (strain IP32953): aroE (Q664V9)
- Yersinia pseudotuberculosis serotype IB (strain PB1/+): aroE (B2K4Z9)
- Yersinia pseudotuberculosis serotype O:1b (strain IP 31758): aroE (A7FNJ7)
- Yersinia pseudotuberculosis serotype O:3 (strain YPIII): aroE (B1JJI3)
- Zygosaccharomyces rouxii (Yeast) (Saccharomyces rouxii): ARO1 (C5DVG6)

This is EC 1.1.1.25, shikimate dehydrogenase (NADP(+)).
Other names: 5-dehydroshikimate reductase; 5-dehydroshikimic reductase; dehydroshikimic reductase; DHS reductase; shikimate 5-dehydrogenase; shikimate dehydrogenase; shikimate oxidoreductase
Class: Oxidoreductases (EC 1.-.-.-) > Acting on the CH-OH group of donors (EC 1.1.-.-) > With NAD(+) or NADP(+) as acceptor (EC 1.1.1.-)
Comments:
- NAD(+) cannot replace NADP(+).
- In higher organisms, this enzyme forms part of a multienzyme complex with EC 4.2.1.10. cf. EC 1.1.1.24, EC 1.1.1.282, and EC 1.1.5.8. (part 2 of 2)
